Nucleotide metabolism (part 2 of 2)

Organism: Bacillus subtilis 168
Source: SubtiWiki functional category

Genes and their functions (part 2 of 2):
- pyrD (BSU_15540): pyrimidine biosynthesis
   product: dihydroorotic acid dehydrogenase (catalytic subunit)
   EC: 1.3.3.1
   reaction: (S)-dihydroorotate + NAD+ => H+ + NADH + orotate (according to UniProt)
   cofactors: FMN [PMID 11188687]
   localization: cytoplasm (according to Swiss-Prot)
- pyrE (BSU_15560): pyrimidine biosynthesis
   product: orotate phosphoribosyltransferase
   EC: 2.4.2.10
   reaction: diphosphate + orotidine 5'-phosphate => 5-phospho-α-D-ribose 1-diphosphate + orotate (according to UniProt)
- pyrF (BSU_15550): pyrimidine biosynthesis
   product: orotidine-5-phosphate decarboxylase
   EC: 4.1.1.23
   reaction: H+ + orotidine 5'-phosphate => CO2 + UMP (according to UniProt)
- pyrG (BSU_37150): pyrimidine biosynthesis
   product: CTP synthase (NH3, glutamine)
   EC: 6.3.4.2
   reaction: ATP + H2O + L-glutamine + UTP => ADP + CTP + 2 H+ + L-glutamate + phosphate (according to UniProt)
   essential: yes
- pyrH (BSU_16510): pyrimidine biosynthesis
   product: uridylate kinase
   EC: 2.7.4.22
   reaction: ATP + UMP => ADP + UDP (according to UniProt)
   localization: cytoplasm (according to Swiss-Prot)
   essential: yes
- pyrK (BSU_15530): pyrimidine biosynthesis
   product: dihydroorotic acid dehydrogenase (electron transfer subunit)
   cofactors: [2Fe-2S] cluster [PMID 29292548, 11188687]; FAD [PMID 11188687]
- pyrP (BSU_15480): uracil transport in/out via proton symport
   product: uracil permease
   localization: cell membrane [PMID 18763711]
- pyrR (BSU_15470): regulation of pyrimidine biosynthesis
   product: transcriptional termination protein with minor uracil phosphoribosyltransferase activity
   EC: 2.4.2.9
   reaction: diphosphate + UMP => 5-phospho-α-D-ribose 1-diphosphate + uracil (according to UniProt)
   effectors: UMP and UTP stimulate the RNA-binding activity of PyrR, resulting of transcription termination of the pyrR-pyrP-pyrB-pyrC-pyrAA-pyrAB-pyrK-pyrD-pyrF-pyrE operon [PMID 31100987]
- tdk (BSU_37060): biosynthesis of thymidine nucleotides
   product: thymidine kinase (ATP:thymidine)
   EC: 2.7.1.21
   reaction: ATP + thymidine => ADP + dTMP + H+ (according to UniProt)
   localization: cytoplasm (according to Swiss-Prot)
- thyA (BSU_17680): biosynthesis of thymidine nucleotides
   product: thymidylate synthase A
   EC: 2.1.1.45
   reaction: (6R)-5,10-methylene-5,6,7,8-tetrahydrofolate + dUMP => 7,8-dihydrofolate + dTMP (according to UniProt)
   localization: cytoplasm (according to Swiss-Prot)
- thyB (BSU_21820): biosynthesis of thymidine nucleotides
   product: thymidylate synthase B
   EC: 2.1.1.45
   reaction: (6R)-5,10-methylene-5,6,7,8-tetrahydrofolate + dUMP => 7,8-dihydrofolate + dTMP (according to UniProt)
   modification: phosphorylated on Arg-102 [PMID 22517742]
- tmk (BSU_00280): TTP biosynthesis
   product: thymidylate kinase
   EC: 2.7.4.9
   reaction: ATP +  dTMP => ADP +  dTDP (according to UniProt)
   localization: cytoplasm (according to UniProt)
   essential: yes
- udk (BSU_27330): UMP synthesis
   product: uridine kinase
   EC: 2.7.1.48
   reaction: ATP + uridine => ADP + H+ + UMP (according to UniProt); ATP + cytidine => ADP + CMP + H+ (according to UniProt)
- upp (BSU_36890): UMP synthesis
   product: uracil phosphoribosyltransferase
   EC: 2.4.2.9
   reaction: diphosphate + UMP => 5-phospho-α-D-ribose 1-diphosphate + uracil (according to UniProt)
- nrdE (BSU_17380): synthesis of deoxyribonucleoside triphosphates
   product: ribonucleoside-diphosphate reductase (alpha subunit)
   EC: 1.17.4.1
   reaction: [thioredoxin]-disulfide + 2'-deoxyribonucleoside 5'-diphosphate + H2O => [thioredoxin]-dithiol + ribonucleoside 5'-diphosphate (according to UniProt); required for stationary-phase mutagenesis [PMID 27920297]
   effectors: ATP stimulates CDP and UDP reduction [PMID 29712847, 24401092]; dATP at concentrations up to ~10 M stimulate CDP and UDP reduction, while higher concentrations inhibit this activity, inhibition by dATP is enhanced by binding of dAMP to the N-terminal domain of nrdE [PMID 31201319, 29712847, 24401092]; TTP stimulates GDP reduction [PMID 29712847]; dGTP stimulates ADP reduction [PMID 29712847]
   kinetics: Steady-state kinetics [PMID 29712847]
   essential: yes
- nrdEB (BSU_20060): unknown
   reaction: [thioredoxin]-disulfide + 2'-deoxyribonucleoside 5'-diphosphate + H2O => [thioredoxin]-dithiol + ribonucleoside 5'-diphosphate (according to UniProt)
- nrdF (BSU_17390): synthesis of deoxyribonucleoside triphosphates
   product: ribonucleoside-diphosphate reductase (beta subunit)
   EC: 1.17.4.1
   reaction: [thioredoxin]-disulfide + 2'-deoxyribonucleoside 5'-diphosphate + H2O => [thioredoxin]-dithiol + ribonucleoside 5'-diphosphate (according to UniProt); required for stationary-phase mutagenesis [PMID 27920297]
   cofactors: dimanganic-tyrosyl radical (MnIII2-Y•) cofactor [PMID 24401092]
   effectors: dATP at concentrations up to ~10 M stimulate CDP and UDP reduction, while higher concentrations inhibit this activity, inhibition by dATP is enhanced by binding of dAMP to the N-terminal domain of nrdE [PMID 31201319, 29712847, 24401092]
   essential: yes
- nrdI (BSU_17370): synthesis of deoxyribonucleoside triphosphates
   product: ribonucleoside-diphosphate reductase
   reaction: Provides oxidant (O2-) for assembly of dimanganic-tyrosyl radical (MnIII2-Y) cofactor in nrdF. [PMID 23402532]
   cofactors: FMN [PMID 21561096]
   essential: yes
- rnr (BSU_33610): nonspecific degradation of rRNA
   product: exoribonuclease RNase R (EC 3.1.-.-)
   reaction: 3'-5'-exoribonuclease; Exonucleolytic cleavage in the 3'- to 5'-direction to yield nucleoside 5'-phosphates (according to UniProt)
- yhcR (BSU_09190): utilization of nucleic acids in biofilms
   product: extracellular non-specific nuclease, DNase
   reaction: degradation of extracellular DNA in biofilms to obtain phosphate ions [PMID 39375363]
   cofactors: Ca(2+) [PMID 39375363]
   localization: extracellular (signal peptide) [PMID 18957862], attached to the cell wall by sorties yhcR [PMID 21800427]
- yutK (BSU_32180): unknown
   localization: cell membrane (according to UniProt)
- yxlA (BSU_38710): unknown
   localization: cell membrane (according to UniProt)
- cdaA (BSU_01750): synthesis of c-di-AMP
   product: diadenylate cyclase
   EC: 2.7.7.85
   reaction: synthesis of c-di-AMP from two molecules of ATP [PMID 23192352]; 2 ATP => c-di-AMP + 2 diphosphate (according to UniProt)
   cofactors: Mn2+ [PMID 31118276, 25605729]
   effectors: the interaction with cdaR stimulates the diadenylate cyclase activity of cdaA if the cell wall is defective (e.g. as a result of ponA inactivation) [PMID 40528006, 23192352]; the interaction with cdaR inhibits the diadenylate cyclase activity of cdaA (shown in S. aureus) [PMID 30668586]; the interaction with glmM inhibits the diadenylate cyclase activity of cdaA ([PMID 34678313]) under conditions of osmotic stress (shown in L. monocytogenes) [PMID 32250026]
   localization: cell membrane [PMID 26240071]
- cdaR (BSU_01760): regulation of c-di-AMP synthesis
   product: effector protein controlling cdaA diadenylate cyclase activity
   reaction: senses cell wall defects [PMID 40528006]; stimulates cdaA activity upon protein-protein interaction under conditions of cell wall defects [PMID 40528006, 23192352]
   localization: cell membrane, oriented towards the outside [PMID 26240071]
- cdaS (BSU_19430): synthesis of c-di-AMP
   product: sporulation-specific diadenylate cyclase
   EC: 2.7.7.85
   reaction: synthesis of c-di-AMP from two molecules of ATP [PMID 23192352]; 2 ATP => 3',3'-c-di-AMP + 2 diphosphate (according to UniProt)
- darB (BSU_14130): control of rel activity, trigger of the stringent response under conditions of potassium starvation
   product: c-di-AMP binding protein
   reaction: apo-darB (under conditions of potassium starvation) binds to rel to trigger (p)ppGpp accumulation [PMID 33619274]
   effectors: binds c-di-AMP [PMID 33619274, 31061098], this prevents binding to rel [PMID 33619274]
- dgcK (BSU_09120): synthesis of c-di-GMP
   product: diguanylate cyclase
   reaction: synthesis of c-di-GMP from two molecules of GTP [PMID 23893111]
   localization: cell membrane at cell poles and septa, probably close to ydaK [PMID 28536559]; present at a single site in the cell membrane [PMID 32156823]
- dgcP (BSU_29650): synthesis of c-di-GMP
   product: diguanylate cyclase
   reaction: synthesis of c-di-GMP from two molecules of GTP [PMID 23893111]
   localization: cytoplasma, forms subcellular clusters at the periphery of exponentially growing cells [PMID 28536559]
- dgcW (BSU_13420): synthesis of c-di-GMP
   product: diguanylate cyclase and potential phosphodiesterase
   reaction: synthesis of c-di-GMP from two molecules of GTP [PMID 23893111]
   localization: cell membrane (according to Swiss-Prot)
- disA (BSU_00880): control of sporulation initiation, synthesis of c-di-AMP
   product: DNA integrity scanning protein, has diadenylate cyclase activity
   EC: 2.7.7.85
   reaction: synthesis of c-di-AMP from two molecules of ATP [PMID 23192352, 21566650]; 2 ATP => c-di-AMP + 2 diphosphate [PMID 23192352, 21566650]; binds to abasic DNA lesions [PMID 37250769]; binds recA to inhibit its activity [PMID 30916351]; limits recG activities at stalled or reversed replication forks [PMID 34073022]; limits ruvA-ruvB-mediated fork remodeling and recU-mediated HJ cleavage to provide time for damage removal and replication restart in order to preserve genome integrity [PMID 34768753]
   cofactors: Mn2+ [PMID 26014055]
   effectors: radA is an inhibitor of disA activity [PMID 23760274]; the presence of potassium results in enhanced activity [PMID 28420751]
   localization: see a video showing the movement of DisA in the cell (in real time) [PMID 16713562]; forms discrete globular foci in germinating spres that colocalize with the nucleoid [PMID 24244006]; forms rapidly moving focus that pauses at recA-mediated recombination intermediates upon induction of DNA damage during spore development [PMID 30916351]
- gdpP (BSU_40510): control of sporulation initiation, cell wall homeostasis
   product: c-di-AMP phosphodiesterase
   reaction: cyclic dinucleotide phosphodiesterase, hydrolysis of cyclic di-AMP [PMID 19901023]; 3',3'-c-di-AMP + H2O => 5'-O-phosphonoadenylyl-(3'→5')-adenosine + H+ (according to UniProt)
   effectors: ppGpp inhibits cyclic dinucleotide phosphodiesterase activity [PMID 19901023]; Heme binding suppresses phosphodiesterase activity [PMID 21257773]
   localization: cell membrane (according to UniProt)
- glmM (BSU_01770): cell wall synthesis, control of c-di-AMP synthesis
   product: phosphoglucosamine mutase, required for cell wall synthesis
   EC: 5.4.2.10
   reaction: D-glucosamine 6-phosphate => α-D-glucosamine 1-phosphate (according to UniProt); inhibition of cdaA activity ([PMID 34678313]) under conditions of osmotic stress (demonstrated in L. monocytogenes ) [PMID 32250026]
   modification: phosphorylation on Ser-100 [PMID 17218307, 17726680, 20097688], this is an autophosphorylation [PMID 20097688]
   essential: yes
- lysS (BSU_00820): translation
   product: lysyl-tRNA synthetase
   EC: 6.1.1.6
   reaction: ATP + L-lysine + tRNALys => AMP + diphosphate + L-lysyl-tRNALys (according to UniProt)
   localization: cytoplasm (according to UniProt)
   essential: yes
- nahA (BSU_34780): initiation of RNA degradation
   product: RNA pyrophosphohydrolase
   reaction: converts primary transcripts to 5’-monophospate RNA [PMID 31740579]; prefers G-initiating  RNAs  and required at least one unpaired nucleotide at the 5’-end  of  its  substrates, with  the  5’-terminal nucleotide determining whether primarily ortho- or pyrophosphate is released [PMID 31740579]
   cofactors: Mn2+ [PMID 31740579]
- pdeH (BSU_31740): degradation of c-di-GMP
   product: c-di-GMP degrading phosphodiesterase
   EC: 3.1.3.71
   reaction: degradation of c-di-GMP [PMID 23893111]
- pgpH (BSU_25330): control of c-di-AMP homeostasis
   product: c-di-AMP specific phosphodiesterase
   reaction: hydrolysis of c-di-AMP to 5'-pApA [PMID 25583510]; 3',3'-c-di-AMP + H2O => 5'-O-phosphonoadenylyl-(3'→5')-adenosine + H+ (according to UniProt)
   cofactors: Mn2+ [PMID 25583510]
   effectors: ppGpp acts as allosteric inhibitor of phosphodiesterase activity (in Listeria monocytogenes) [PMID 25583510]
   localization: cell membrane [PMID 25583510]
- radA (BSU_00870): homologous recombination, control of c-di-AMP formation, co-ordination of responses to replicative stress and genetic recombination
   product: branch migration transferase, 6-O-methylguanine-DNA methyltransferase
   reaction: reduces the activity of disA [PMID 23760274]; binds ssDNA and Holliday junctions (preferentially over dsDNA) [PMID 30877841]; promotes recA-mediated DNA strand exchange [PMID 30877841]; ATPase and 5' => 3' DNA helicase activity [PMID 30877841]; unwinds forked DNA in the 5′→3′ direction [PMID 31350886]
   localization: cytoplasm (according to UniProt)
- rel (BSU_27600): synthesis and degradation of (p)ppGpp, triggering the stringent response regulon
   product: GTP pyrophosphokinase
   EC: 2.7.6.5
   reaction: ATP + GTP => AMP + pppGpp (according to UniProt)
   effectors: (p)ppGpp synthesis is activated by uncharged tRNAs in a ribosome-dependent manner [PMID 33330919]; synthetase activity of RelA is activated by pppGpp binding to an allosteric site in the NTD region [PMID 33330919]; hydrolase activity of ReAl is inhibited by (p)ppGpp [PMID 34416138]; the interaction with comGA inhibits the hydrolysis of ppGpp [PMID 25899641]; heat stress triggers (p)ppGpp synthesis [PMID 32176689]; the presence of immature tRNAs due to depletion of RNase P or RNase Z triggers (p)ppGpp synthesis by rel [PMID 31003868]; interaction with apo-darB (under conditions of potassium starvation) triggers (p)ppGpp synthesis and inhibits (p)ppGpp hydrolysis [PMID 33619274]
- sasA (BSU_38480): ppGpp synthesis independent from stringent response
   product: (p)ppGpp synthetase
   reaction: ATP + GTP => AMP + ppGpp (according to UniProt)
- sasB (BSU_11600): ppGpp synthesis independent from stringent response
   product: (p)ppGpp synthetase
   reaction: ATP + GTP => AMP + guanosine 3'-diphosphate 5'-triphosphate (according to UniProt)
   effectors: allosterically activated by pppGpp [PMID 26460002], this is inhibited by the sasA product pGpp [PMID 35594298]
- ycnB (BSU_03840): secretion of cyclic di-AMP
   product: c-di-AMP exporter
   reaction: secretion of cyclic di-AMP [PMID 29588402]
   localization: cell membrane (according to UniProt),  membrane associated [PMID 18763711]
- yfkN (BSU_07840): degradation of c-di-AMP
   product: cell wall-anchored 3'5' cyclic dinucleotide 3′ phosphodiesterase, degrades c-di-AMP
   EC: 3.1.4.16
   reaction: degrades c-di-AMP two 5′ AMP molecules [PMID 27414497]; nucleoside 2',3'-cyclic phosphate + H2O => nucleoside 3'-phosphate + H+ (according to UniProt); ribonucleoside 3'-phosphate + H2O => ribonucleoside + phosphate (according to UniProt); ribonucleoside 5'-phosphate + H2O => ribonucleoside + phosphate (according to UniProt)
   cofactors: Mn2+ [PMID 27414497]
   localization: extracellular (signal peptide) [PMID 18957862], the transmembrane domain serves as retention signal, attached to the cell wall [PMID 21800427, 22767609]
- yhcA (BSU_09010): secretion of cyclic di-AMP
   product: c-di-AMP exporter
   reaction: secretion of cyclic di-AMP [PMID 29588402]
   localization: cell membrane (according to UniProt)
- yqeK (BSU_25630): degradation of Ap4A, degradation of toxic side-products of nadD activity
   product: diphosphatase, Ap4A hydrolase
   reaction: symmetric cleavage of Ap4A [PMID 32152217]
- cdd (BSU_25300): pyrimidine interconversion
   product: cytidine deaminase
   EC: 3.5.4.5
   reaction: cytidine + H+ + H2O => NH4+ + uridine (according to UniProt); 2'-deoxycytidine + H+ + H2O => 2'-deoxyuridine + NH4+ (according to UniProt)
   cofactors: Zn2+ [PMID 10891079]
- ndk (BSU_22730): maintainance of an equilibrium between the concentrations of different nucleoside triphosphates
   product: nucleoside diphosphate kinase
   EC: 2.7.4.6
   reaction: 2'-deoxyribonucleoside 5'-diphosphate + ATP => 2'-deoxyribonucleoside 5'-triphosphate + ADP (according to UniProt); ribonucleoside 5'-diphosphate + ATP => ribonucleoside 5'-triphosphate + ADP (according to UniProt)
   modification: phosphorylation on Thr-92 AND Ser-123 [PMID 17218307]
- pbuE (BSU_05800): nucleotide metabolism
   product: putative hypoxanthine exporter
   localization: cell membrane (according to UniProt)
- ybbK (BSU_01720): detoxification of thiouracil
   product: thiouracil desulfurase
   reaction: 4-thiouracil => uracil + H2S [PMID 40139192]
- yjcG (BSU_11850): nucleotide metabolism
   product: 2´-CPDase
   reaction: hydrolyzes a 2´,3´-cyclic nucleotide, thereby producing a nucleotide with a 3´-phosphate [PMID 31422053]
- yncF (BSU_17660): nucleotide metabolism
   product: dUTPase
   EC: 3.6.1.23
   reaction: dUTP + H2O => diphosphate + dUMP + H+ (according to UniProt)
- yosS (BSU_20020): nucleotide metabolism
   product: dUTP diphosphatase
   reaction: dUTP + H2O => diphosphate + dUMP + H+ (according to UniProt)
- ypgQ (BSU_21890): degradation of excessive or abnormal nucleotides
   product: Mn2+-dependent pyrophosphohydrolase
   cofactors: Mn2+ [PMID 27062940]
- ytlP (BSU_29960): nucleotide metabolism
   product: putative 2´-CPDase
   reaction: H2O + RNA(n)-2',3'-cyclic phosphate => H+ + RNA(n)-2'- phosphate (according to UniProt)
